Phosphatidylcholine Biosynthesis PC(11D3/13D5) (SMP0030243, PW031125)

Organism: Homo sapiens
Category: Metabolite Pathway / Metabolic

Summary:
Phosphatidylcholines (PC) are a class of phospholipids that incorporate a phosphocholine headgroup into a diacylglycerol backbone. They are the most abundant phospholipid in eukaryotic cell membranes and has both structural and signalling roles. In eukaryotes, there exist two phosphatidylcholine biosynthesis pathways: the Kennedy pathway and the methylation pathway. The Kennedy pathway begins with the direct phosphorylation of free choline into phosphocholine followed by conversion into CDP-choline and subsequently phosphatidylcholine. It is the major synthesis route in animals. The methylation pathway involves the 3 successive methylations of phosphatidylethanolamine to form phosphatidylcholine. The first reaction of the Kennedy pathway involves the cytosol-localized enzyme choline/ethanolamine kinase catalyzing the conversion of choline into phosphocholine. Second, choline-phosphate cytidylyltransferase, localized to the endoplasmic reticulum membrane, catalyzes the conversion of phosphocholine to CDP-choline. Last, choline/ethanolaminephosphotransferase catalyzes phosphatidylcholine biosynthesis from CDP-choline. It requires either magnesium or manganese ions as cofactors. A parallel Kennedy pathway forms phosphatidylethanolamine from ethanolamine - the only difference being a different enzyme, ethanolamine-phosphate cytidylyltransferase, catalyzing the second step. Phosphatidylethanolamine is also synthesized from phosphatidylserine in the mitochondrial membrane by phosphatidylserine decarboxylase. Phosphatidylethanolamine funnels into the methylation pathway in which phosphatidylethanolamine N-methyltransferase (PEMT) then catalyzes three sequential N-methylation steps to convert phosphatidylethanolamine to phosphatidylcholine. PEMT uses S-adenosyl-L-methionine as a methyl donor.

Steps:
1. Ethanolamine + Adenosine triphosphate => Adenosine diphosphate + Hydrogen Ion + O-Phosphoethanolamine; catalysed by Choline kinase alpha (CHKA); EC 2.7.1.82
2. Cytidine triphosphate + O-Phosphoethanolamine => CDP-Ethanolamine + Pyrophosphate; catalysed by Ethanolamine-phosphate cytidylyltransferase (PCYT2); EC 2.7.7.14
3. CDP-Ethanolamine + DG(11D3/13D5/0:0) => Cytidine monophosphate + PE(11D3/13D5); catalysed by Choline/ethanolaminephosphotransferase 1 (CEPT1)
4. PE(11D3/13D5) + S-Adenosylmethionine => S-Adenosylhomocysteine + PE-NMe(11D3/13D5); catalysed by Phosphatidylethanolamine N-methyltransferase (PEMT)
5. PE-NMe(11D3/13D5) + S-Adenosylmethionine => S-Adenosylhomocysteine + PE-NMe2(11D3/13D5); catalysed by Phosphatidylethanolamine N-methyltransferase (PEMT); EC 2.1.1.71
6. PE-NMe2(11D3/13D5) + S-Adenosylmethionine => S-Adenosylhomocysteine + PC(11D3/13D5); catalysed by Phosphatidylethanolamine N-methyltransferase (PEMT); EC 2.1.1.71
7. Choline + Adenosine triphosphate => Adenosine diphosphate + Phosphorylcholine; catalysed by Choline kinase alpha (CHKA)
8. Cytidine triphosphate + Phosphorylcholine => CDP-Choline + Pyrophosphate; catalysed by Choline-phosphate cytidylyltransferase A (PCYT1A); EC 2.7.7.15
9. DG(11D3/13D5/0:0) + CDP-Choline => Cytidine monophosphate + PC(11D3/13D5) + Hydrogen Ion; catalysed by Choline/ethanolaminephosphotransferase 1 (CEPT1)
10. PS(11D3/13D5) => PE(11D3/13D5) + Carbon dioxide; catalysed by Phosphatidylserine decarboxylase proenzyme (PISD)

Proteins:
Phosphatidylethanolamine N-methyltransferase (PEMT, Q9UBM1); Phosphatidylserine decarboxylase proenzyme (PISD, Q9UG56); Ethanolamine-phosphate cytidylyltransferase (PCYT2, Q99447); Choline/ethanolaminephosphotransferase 1 (CEPT1, Q9Y6K0); Choline kinase alpha (CHKA, P35790); Choline-phosphate cytidylyltransferase A (PCYT1A, P49585)

Metabolites:
Adenosine diphosphate; Adenosine triphosphate; CDP-Choline; CDP-Ethanolamine; Carbon dioxide; Choline; Cytidine monophosphate; Cytidine triphosphate; DG(11D3/13D5/0:0); Ethanolamine; Hydrogen Ion; O-Phosphoethanolamine; PC(11D3/13D5); PE(11D3/13D5); PE-NMe(11D3/13D5); PE-NMe2(11D3/13D5); PS(11D3/13D5); Phosphorylcholine; Pyrophosphate; S-Adenosylhomocysteine; S-Adenosylmethionine

References:
PMID 19915674, PMID 22791820, PMID 10893425, PMID 24387990, PMID 24387991, PMID 7918629, PMID 9083101, PMID 14702039